# CLOCK (clock circadian regulator)

Organism: Homo sapiens
Source: CollecTRI
Content: signed transcription factor to target gene interactions collected from curated and text-mined resources

Activated targets (20):
- PER2 (period circadian regulator 2): ExTRI, SIGNOR, TRRUST; PMID 11798163, 14672706, 17660446, 19168071, 20852621, 21960634, 22750052, 23469106, 24051492, 24498074
- DELEC1 (deleted in esophageal cancer 1): TRRUST; PMID 14672706
- NOCT (nocturnin): ExTRI, GEREDB, Pavlidis2021; PMID 12865428, 18587630, 23729668
- F3 (coagulation factor III, tissue factor): NTNU curated; PMID 23291174
- CRY1 (cryptochrome circadian regulator 1): ExTRI, NTNU curated, SIGNOR, TRRUST; PMID 11798163, 14581485, 17660446, 18433872, 18728219, 19605937, 20817722, 20852621, 22750052, 24089055
- PER1 (period circadian regulator 1): ExTRI, GOA, Pavlidis2021, SIGNOR, TRRUST; PMID 10848603, 12397359, 15147242, 15193144, 17660446, 17994337, 19341811, 19605937, 20106950, 20551151, 20852621, 20930143 and 3 more
- BHLHE40 (basic helix-loop-helix family member e40): Pavlidis2021, TRRUST; PMID 14672706, 19032342
- GYS2 (glycogen synthase 2): ExTRI, GEREDB; PMID 20430893
- PER3 (period circadian regulator 3): ExTRI, SIGNOR, TRRUST; PMID 20852621, 22750052
- KLF10 (KLF transcription factor 10): ExTRI, NTNU curated; PMID 20385766
- NAMPT (nicotinamide phosphoribosyltransferase): TRRUST; PMID 19299583
- DPYD (dihydropyrimidine dehydrogenase): SIGNOR; PMID 17699798
- STAR (steroidogenic acute regulatory protein): TRRUST; PMID 17431006
- DBP (D-box binding PAR bZIP transcription factor): ExTRI, NTNU curated; PMID 10733528, 10848603
- CRY2 (cryptochrome circadian regulator 2): ExTRI, SIGNOR, TRRUST; PMID 11798163, 16628007, 17660446, 20852621, 22750052
- NR0B2 (nuclear receptor subfamily 0 group B member 2): ExTRI, NTNU curated, SIGNOR, TRRUST; PMID 17204240, 20674862
- BHLHE41 (basic helix-loop-helix family member e41): ExTRI, GEREDB, TRRUST; PMID 14672706, 15147242, 16267380, 16685415
- SERPINE1 (serpin family E member 1): ExTRI, GEREDB, NTNU curated; PMID 11018023, 11795300, 12055078, 12738229, 15950223, 19168071, 20400680, 20969520
- ATF4 (activating transcription factor 4): Pavlidis2021; PMID 17297441
- NR1D1 (nuclear receptor subfamily 1 group D member 1): ExTRI, NTNU curated; PMID 19341811

Repressed targets (5):
- BMAL1 (basic helix-loop-helix ARNT like 1): ExTRI, GEREDB; PMID 11798163, 16020918, 16507766, 16687287, 17204240, 19341811, 19605937, 22936566
- NR3C1 (nuclear receptor subfamily 3 group C member 1): SIGNOR, TRRUST; PMID 21164265
- MTTP (microsomal triglyceride transfer protein): GEREDB; PMID 20674862
- ATF5 (activating transcription factor 5): GEREDB; PMID 17823250
- NKX2-1 (NK2 homeobox 1): GEREDB; PMID 12122016

Targets with no sign in the literature, counted as activated by default (43):
- ABCB1 (ATP binding cassette subfamily B member 1): ExTRI; PMID 18773899
- ACOX1 (acyl-CoA oxidase 1): GEREDB; PMID 18317514
- ATG14 (autophagy related 14): ExTRI; PMID 22992773
- CACNB2 (calcium voltage-gated channel auxiliary subunit beta 2): ExTRI; PMID 14563928, 16006522
- CCK (cholecystokinin): ExTRI; PMID 23399917
- CIART (circadian associated repressor of transcription): ExTRI; PMID 24385426
- CLOCK (clock circadian regulator): ExTRI; PMID 16507766, 17204240, 20124474
- CREBBP (CREB binding lysine acetyltransferase): ExTRI; PMID 19922678, 20930143
- CYP8B1 (cytochrome P450 family 8 subfamily B member 1): GEREDB; PMID 17660447
- DEFB1 (defensin beta 1): ExTRI, GEREDB; PMID 18433872
- DUSP1 (dual specificity phosphatase 1): ExTRI; PMID 17440214
- EP300 (EP300 lysine acetyltransferase): GEREDB; PMID 19922678
- FKBP5 (FKBP prolyl isomerase 5): ExTRI, NTNU curated; PMID 12865428
- ICAM1 (intercellular adhesion molecule 1): ExTRI; PMID 24333415
- INS (insulin): ExTRI; PMID 22208646
- JUN (Jun proto-oncogene, AP-1 transcription factor subunit): ExTRI; PMID 20930143
- KAT5 (lysine acetyltransferase 5): TRRUST; PMID 18458078
- MBD2 (methyl-CpG binding domain protein 2): ExTRI; PMID 21960634
- MCL1 (MCL1 apoptosis regulator, BCL2 family member): ExTRI; PMID 17848551
- MTA1 (metastasis associated 1): ExTRI; PMID 24089055
- MYOD1 (myogenic differentiation 1): ExTRI; PMID 20956306
- NEFH (neurofilament heavy chain): ExTRI; PMID 22208646
- NGFR (nerve growth factor receptor): ExTRI; PMID 23785138
- NPAS2 (neuronal PAS domain protein 2): ExTRI; PMID 20345751
- PKM (pyruvate kinase M1/2): ExTRI; PMID 17259180
- PPARA (peroxisome proliferator activated receptor alpha): GEREDB; PMID 15500444, 15828232
- PRL (prolactin): ExTRI; PMID 20215567
- PSEN2 (presenilin 2): ExTRI; PMID 16887746
- RBP2 (retinol binding protein 2): GEREDB; PMID 18317514
- RHBDF2 (rhomboid 5 homolog 2): ExTRI; PMID 21236675
- SCNN1A (sodium channel epithelial 1 subunit alpha): ExTRI; PMID 20868778, 22832921
- SGCA (sarcoglycan alpha): ExTRI; PMID 19605937
- SIRT1 (sirtuin 1): ExTRI; PMID 24442997
- SLC9A3 (solute carrier family 9 member A3): ExTRI; PMID 15780093
- TF (transferrin): ExTRI; PMID 23291174
- TH (tyrosine hydroxylase): ExTRI; PMID 22208646
- TPO (thyroid peroxidase): TRRUST; PMID 22284746
- TRNT1 (tRNA nucleotidyl transferase 1): ExTRI; PMID 21236675
- TTF1 (transcription termination factor 1): ExTRI; PMID 12122016
- TXNRD1 (thioredoxin reductase 1): NTNU curated; PMID 12865428
- USP2 (ubiquitin specific peptidase 2): ExTRI; PMID 12865428
- VCAM1 (vascular cell adhesion molecule 1): ExTRI; PMID 24333415
- VWF (von Willebrand factor): ExTRI, GEREDB; PMID 20658528
